EC 3.4.21.63: Oryzin (BRENDA) (part 1 of 3)
Reaction: Hydrolysis of proteins with broad specificity, and of Bz-Arg-OEt > Ac-Tyr-OEt. Does not hydrolyse peptide amides
Class: Hydrolases > Acting on peptide bonds (peptidases) > Serine endopeptidases
Synonyms: EC 3.4.21.14, Aspergillus alkaline proteinase, Aspergillopeptidase B, Proteinase, Aspergillus alkaline, API 21, Aspergillopepsin B, Aspergillopepsin F, Aspergillus candidus alkaline proteinase, Aspergillus flavus alkaline proteinase, Aspergillus melleus semi-alkaline proteinase, Aspergillus oryzae alkaline proteinase, Aspergillus parasiticus alkaline proteinase, Aspergillus serine proteinase, Kyorinase, Onoprose, Onoprose SA, P 5380, Promelase, Protease P, Proteinase, Aspergillus flavus alkaline, Proteinase, Aspergillus melleus alkaline, Proteinase, Aspergillus oryzae alkaline, Proteinase, Aspergillus parasiticus alkaline, Proteinase, Aspergillus soya alkaline, Proteinase, Aspergillus sulphureus alkaline, Proteinase, Aspergillus sydowi alkaline, Prozyme, Prozyme 10, Seaprose S, Sumizyme MP, Semi-alkaline protease, EC 3.4.21.15, elastase, ALP, Alkaline protease, Alkaline proteinase, Elastinolytic serine proteinase, AOP, Aspergillus oryzae protease, ALP1, AP15, AP30, PrtA, protease Alp1, PrtA protease, alkaline serine protease, neutral protease I, NpI, SapHM, Aspergillus terreus protease, collagenolytic serine peptidase

Protein in Aspergillus oryzae: studied in [Turkova 1972a, Spadari 1974, Nakagawa 1970, Nakadai 1973, Feinstein 1973, Ku 1972, Shih 1997, Samarntarn 1999, Miyazawa 2006, Sharma 2006, Morais 2013, Ke 2012, Gao 2019]; EI212 [Kundu 1975]; NRRL 2160 [Klapper 1973]; pclA gene product [te Biesebeke 2005]; strain ATCC16168 [te Biesebeke 2006]; alp1 (P12547) (strain Y2942) [Guo 2008]; alp1 (P12547) [Morya 2012]; isolated from soil sample from Charm-Shahr of Mashhad located in the countryside of Mashhad-Iran [Salihi 2017]
Substrates and products in Aspergillus oryzae: Oxidized insulin A-chain + H2O -> Hydrolyzed oxidized insulin A-chain (at 0øC the enzyme cleaves only the bond Glu17-Asn18) [Spadari 1974]; Oxidized insulin B-chain + H2O -> Hydrolyzed oxidized insulin B-chain (at 0øC the enzyme cleaves only the bond Leu15-Tyr16) [Spadari 1974]; Hemoglobin + H2O -> Hydrolyzed hemoglobin [Nakagawa 1970, Kundu 1975]; Carbobenzoxy-Leu-Gly-NH2 + H2O -> Carbobenzoxy-Leu-Gly + NH3 [Nakadai 1973]; Carbobenzoxy-Pro-Leu-NH2 + H2O -> Carbobenzoxy-Pro-Leu + NH3 [Nakadai 1973]; Ile-Gln-Asn-Cys-Pro-Leu-Gly-NH2 + H2O -> Ile-Gln-Asn-Cys-Pro-Leu + Gly-NH2 [Nakadai 1973]; Poly-L,alpha-glutamic acid + H2O -> ? [Nakadai 1973]; Poly-L-lysine + H2O -> ? [Nakadai 1973]; casein + H2O -> hydrolyzed casein [Kundu 1975, Klapper 1973, Samarntarn 1999, Guo 2008]; Gelatin + H2O -> Hydrolyzed gelatin [Kundu 1975]; Acetyl-Ala-Ala-Ala methyl ester + H2O -> Acetyl-Ala-Ala-Ala + methanol [Feinstein 1973]; acetyl-L-tyrosine ethyl ester + H2O -> acetyl-L-tyrosine + ethanol [Feinstein 1973]; Benzoylarginine ethyl ester + H2O -> ? [Feinstein 1973]; N-Acetyl-L-tyrosine ethyl ester + H2O -> ? [Feinstein 1973]; 4-nitrophenyl acetate + H2O -> 4-nitrophenol + acetate [Klapper 1973]; N-Acetyl amino acid ester + H2O -> ? (hydrolysis decreases in the order of Phe/ Tyr, Trp, Met, Leu, Lys, His, Val/ Gly) [Ku 1972]; N-Benzoyl-L-arginine ethyl ester + H2O -> ? [Ku 1972]; N-Cbz-L-Asp + sec-butanol <=> N-Cbz-L-Asp-sec-butyl ester [Shih 1997]; N-Cbz-L-Tyr + 1-phenylethanol -> N-Cbz-L-Tyr-1-phenylethyl ester [Shih 1997]; N-Cbz-L-Tyr + sec-butanol <=> N-Cbz-L-Tyr-sec-butyl ester [Shih 1997]; defatted soybean complex medium + H2O -> ? (increase in production by adding lactose, casitone or casein, even glucose, starch, sucrose, maltose, or arabinose) [Samarntarn 1999]; 3-phenyllactic acid + H2O -> ? (methyl esters and its ring-substituted derivative hydrolyzed with excellent enantioselectivities) [Miyazawa 2006]; mandelic acid + H2O -> ? (only low enantioselectivities) [Miyazawa 2006]; solid cereal substrates [te Biesebeke 2006]; casein + H2O -> hydrolyzed casein (active centre of the enzyme contains serine residues) [Sharma 2006]; action of Aspergillus oryzae protease on whey proteins, analysis of the enzymatic hydrolysates, method evaluation and peptide profile determined by size exclusion HPLC, overview. The enzyme shows a strong negative correlation between the large peptide content and the degree of hydrolysis [Morais 2013]; the enzyme shows a high degree of hydrolysis with soybean protein (8.8%) and peanut protein (11.1%) compared to papain and alcalase [Ke 2012]
Substrates and products in Aspergillus oryzae: Oxidized insulin B-chain + H2O -> ? (eight cleavage sites of the enzyme in oxidized insulin B-chain are determined by mass spectrometry, and five of them have high hydrophobic amino acid affinity) [Ke 2012]; azocasein + H2O -> ? [Salihi 2017]; Bovine serum albumin + H2O -> ? [Salihi 2017]; casein + H2O -> ? (best substrate) [Salihi 2017]; Gelatin + H2O -> ? (low activity) [Salihi 2017]; N-acetyl-L-tyrosine ethylester + H2O -> ? (low activity) [Salihi 2017]
Metals and ions in Aspergillus oryzae: Cu2+ (activation) [Kundu 1975]; Ca2+ (activates 35% at 1 mM) [Sharma 2006]; Mg2+ (activates 19% at 1 mM) [Sharma 2006]; Ca2+ (stimulates recombinant and native enzyme) [Guo 2008]; Mg2+ (stimulates recombinant and native enzyme) [Guo 2008]; Zn2+ (the enzyme has a zinc-binding motif and is a gluzincin) [Ke 2012]; Ca2+ (19% activation at 5 mM, no activation at 2 mM) [Salihi 2017]; Fe2+ (13% activation at 2 mM, 40% at 5 mM) [Salihi 2017]; Mg2+ (20% activation at 5 mM, no activation at 2 mM) [Salihi 2017]; Mn2+ (21% activation at 2 mM, 14% at 5 mM) [Salihi 2017]; no significant effect with Mn2+ and Cu2+ at 2-5 mM [Salihi 2017]; Na+ (14% activation at 2 mM, no activation at 5 mM) [Salihi 2017]; Ca2+ (activates 26% at 1 mM) [Gao 2019]; Mg2+ (activates 17% at 1 mM) [Gao 2019]; a metal-ion-independent serine protease [Gao 2019]; NaCl (over 20% relative activity of the enzyme remains in the presence of 3.0 mo/l NaCl after 7 days, but its Km and Vmax are only mildly influenced. The salt-tolerant mechanisms of the enzyme might be due to more salt bridges, higher proportion of ordered secondary structures and stronger hydrophobic amino acid residues in the interior) [Gao 2019]
Activators (+) in Aspergillus oryzae: sulfhydryl compounds (accelerate the action) [Kundu 1975]; during growth on solid cereal substrates, protease activity in extracts of hemoglobin domain-activity-producing strains is 30-150% higher compared to the wild-type strain [te Biesebeke 2006]; stabilization of the enzyme in entrapped Ca-alginate beads, activity maximal (ca. 48%) at 2% (w/v) sodium alginate concentration [Sharma 2006]; acetone (activates 2fold at 30% v/v) [Salihi 2017]; hexane (activates slightly at 15% v/v) [Salihi 2017]; isoamyl alcohol (activates 1.5fold at 30% v/v) [Salihi 2017]
Inhibitors (-) in Aspergillus oryzae: DFP [Nakagawa 1970, Nakadai 1973, Kundu 1975, Klapper 1973]; cysteine; EDTA; KCN; not: sulfhydryl reagents; PCMB [Nakagawa 1970]; N-bromosuccinimide [Nakagawa 1970]; Potato inhibitor [Nakagawa 1970, Nakadai 1973]; EDTA [Nakadai 1973, Ke 2012, Salihi 2017]; Ag+ [Kundu 1975]; Fe2+ [Kundu 1975]; Fe3+ [Kundu 1975]; Hg2+ [Kundu 1975]; N-Chlorosuccinimide [Kundu 1975]; 4-nitrophenyl acetate (increasing concentrations of the ester inhibit casein hydrolysis) [Klapper 1973]; PMSF [Klapper 1973, Samarntarn 1999]; Hg2+ (strongly inhibits) [Sharma 2006]; Mn2+ (slightly inhibits) [Sharma 2006]; not inhibited by Cu2+, Sn2+, Ba2+, Co2+, Li+, benzamidine, beta-ME, cysteine, EDTA and 1,10-phenathroline [Sharma 2006]; NaN3 (slightly inhibits) [Sharma 2006]; phenylmethylsulfonyl fluoride (completely inhibits) [Sharma 2006]; TLCK (moderately inhibits) [Sharma 2006]; TPCK (moderately inhibits) [Sharma 2006]; Trypsin inhibitor (moderately inhibits) [Sharma 2006]; Ag+ (strong inhibitor of recombinant and native enzyme) [Guo 2008]; benzamidine (slightly inhibits recombinant and native enzyme) [Guo 2008]; Cu2+ (inhibitor of recombinant and native enzyme) [Guo 2008]; EDTA (slightly inhibits recombinant and native enzyme) [Guo 2008]; Hg2+ (strong inhibitor of recombinant and native enzyme) [Guo 2008]; Mn2+ (inhibitor of recombinant and native enzyme) [Guo 2008]; N-tosyl-L-lysine chloromethyl ketone (inhibitor of recombinant and native enzyme) [Guo 2008]; phenylmethylsulfonyl fluoride (strong inhibitor of recombinant and native enzyme) [Guo 2008]; Zn2+ (inhibitor of recombinant and native enzyme) [Guo 2008]; Cu2+ [Ke 2012]; 2-mercaptoethanol [Salihi 2017]; 2-propanol (inhibits at 30% v/v) [Salihi 2017]; cetyltrimethyl ammonium bromide [Salihi 2017]; DMSO (inhibits at 30% v/v) [Salihi 2017]; H2O2 [Salihi 2017]; Isopropanol (inhibits at 30% v/v) [Salihi 2017]; Triton X-100 and PMSF have no inhibitory effect on the enzyme activity [Salihi 2017]; SDS [Salihi 2017]; Ag+ (72% inhibition at 1 mM) [Gao 2019]; Cu2+ (7% inhibition at 1 mM) [Gao 2019]; Hg2+ (73% inhibition at 1 mM) [Gao 2019]; Mn2+ (15% inhibition at 1 mM) [Gao 2019]; no or poor effect by 5 mM of EDTA, o-phenanthroline, bestatin, or 1 mM Zn2+ [Gao 2019]; TLCK (57% inhibition at 5 mM) [Gao 2019]
KM in Aspergillus oryzae: 7.1 mM for benzoyl-arginine ethyl ester (Aspergillus oryzae) [Feinstein 1973]; 12.8 mM for acetyl-L-tyrosine ethyl ester (Aspergillus oryzae) [Feinstein 1973]; 20.8 mM for acetyl-(Ala)3 methyl ester (Aspergillus oryzae) [Feinstein 1973]; Km for the immobilized enzyme is 1.5fold higher than for the free enzyme [Sharma 2006]; casein gives a Vmax of 141.1 ng/min and a Km of 2432 ng/ml [Salihi 2017]; Michaelis-Menten kinetics, overview [Gao 2019]
kcat in Aspergillus oryzae: 41 s-1 for benzoylarginine ethyl ester (Aspergillus oryzae) [Feinstein 1973]; 43 s-1 for acetyl-L-tyrosine ethyl ester (Aspergillus oryzae) [Feinstein 1973]; 2850 s-1 for acetyl-(Ala)3 methyl ester (Aspergillus oryzae) [Feinstein 1973]
Specific activity in Aspergillus oryzae: 584000 U/g, one unit is the amount of enzyme that produces TCA mixture-soluble materials equivalent to 1 microgram of tyrosine from casein per min at pH 9.0 and 45°C [Samarntarn 1999]; 25.7 µmol/min/mg (crude extract) [Sharma 2006]; 750 µmol/min/mg (30fold purified enzyme) [Sharma 2006]; 40.94 µmol/min/mg (culture supernatant) [Guo 2008]; 92.73 µmol/min/mg (purified recombinant enzyme) [Guo 2008]; 632.6 µmol/min/mg (purified native enzyme, pH 9.0, 28°C) [Gao 2019]
Function in Aspergillus oryzae: evolution (the enzyme belongs to the gluzincin family) [Ke 2012]; enzyme structure homology modeling. The active center of the alkaline protease is established by three amino acid residues Asp41, His72, and Ser228, based on the result of protein sequence alignment between the alkaline protease and cuticle-degrading protease from north american fungi, three-dimensional structures, overview [Gao 2019]
Localisation in Aspergillus oryzae: extracellular [Turkova 1972a, Nakagawa 1970, Salihi 2017]; extracellular (enzyme produced in shake cultures is secreted in the stationary phase when cells are grown on nutrient broth, and in early growth on defined salts) [Klapper 1973]
Source tissue in Aspergillus oryzae: mycelium (cultivation on solid medium, optimization of culture conditions, overview) [Salihi 2017]
Variants in Aspergillus oryzae: enzyme disruption mutant, strain shows much more compact colony morphology than wild-type. Sporulation occurs two days later, and hyphal growth and length is on average 50% of that of wild-type, with increased hyphal branching. After growth on wheat kernels, mutant strain produces at least 50% higher amylase, 100% higher glucoamylase and 90% higher protease activity levels than wild-type [te Biesebeke 2005]
Subunits in Aspergillus oryzae: protein is not composed of subunits [Klapper 1973]; monomer (1 * 33000, SDS-PAGE) [Sharma 2006]; x * 34000, recombinant enzyme, SDS-PAGE [Guo 2008]; x * 28980, mass spectromtery [Gao 2019]; enzyme structure homology modeling [Gao 2019]
Molecular weight in Aspergillus oryzae: 23000 Da (Aspergillus oryzae, gel filtration) [Nakadai 1973]; 35000 Da (Aspergillus oryzae, gel filtration) [Kundu 1975]; 25000 Da (Aspergillus oryzae, gel filtration) [Klapper 1973]; 33000 Da (gel filtration) [Sharma 2006]; 34000 Da (x * 34000, recombinant enzyme, SDS-PAGE) [Guo 2008]
pH optimum in Aspergillus oryzae: 7.5 (carbobenzoxy-Gly-Leu-NH2) [Nakadai 1973]; 8 (carbobenzoxy-Pro-Leu-NH2) [Nakadai 1973]; 8.5 (carbobenzoxy-Gly-Phe-NH2) [Nakadai 1973]; 10.5 (milk casein) [Nakadai 1973]; 11 (poly-Lys) [Nakadai 1973]; 10 (casein, hemoglobin) [Kundu 1975]; 7.5-8 (N-carbobenzoxyglycine 4-nitrophenyl ester) [Klapper 1973]; 8-8.5 (casein) [Klapper 1973]; 8.5-8.8 (N-benzoyl-L-arginine ethyl ester) [Ku 1972]; 8-9 [Samarntarn 1999]; 9.5 (immobilized enzyme) [Sharma 2006]; 9 (recombinant and native enzyme) [Guo 2008]; 7 (assay at) [Morais 2013]; 8 (recombinant enzyme) [Ke 2012]; 8 [Salihi 2017]; 9 [Gao 2019]
pH range in Aspergillus oryzae: 7-10 [Turkova 1972a]; 5-10 (reduction in enzyme activity is 19% at pH 7.0 and 36% at pH 10.0) [Shih 1997]; 7-10 (recombinant and native enzyme) [Guo 2008]; 7-12 (over 50% of maximal activity within this range, profile overview) [Gao 2019]
Temperature optimum in Aspergillus oryzae: 45 °C [Samarntarn 1999]; 40 °C (recombinant and native enzyme) [Guo 2008]; 50 °C (assay at) [Morais 2013]; 55 °C (recombinant enzyme) [Ke 2012]; 50 °C [Salihi 2017]; 40 °C [Gao 2019]
Temperature range in Aspergillus oryzae: 35-60 °C (activity is reduced by 15% at 50°C and by 66% at 55°C) [Samarntarn 1999]; 40-60 °C (recombinant and native enzyme) [Guo 2008]; 20-70 °C (activity range, profile overview) [Gao 2019]
pH stability in Aspergillus oryzae: 5-8.5 (37°C, 3 h, stable) [Nakadai 1973]; 5.5-10 (immobilized enzyme, shows enhanced stability in acidic as well as alkaline environments in comparison to the free enzyme (stable between pH 7.0-9.0)) [Sharma 2006]; 5-9 (purified recombinant truncated neutral protease I, stable at) [Ke 2012]; 7-11 (purified enzyme, over 60% activity remaining, maximally stable at pH 9.0, profile overview) [Gao 2019]
Thermal stability in Aspergillus oryzae: 50-55 °C (activity is reduced by 15% at 50°C and by 66% at 55°C) [Samarntarn 1999]; 55 °C (immobilized enzyme retains 86% of its activity while the free enzyme retains only 10%) [Sharma 2006]; the native enzyme exhibits a better thermostability than the recombinant enzyme [Guo 2008]; 50 °C (purified recombinant truncated neutral protease I, 120 min, over 90% activity remaining) [Ke 2012]; 50 °C (purified enzyme, half-life is 100 min) [Salihi 2017]; 45 °C (purified enzyme, completely stable up to) [Gao 2019]; 55 °C (purified enzyme, loss of 30% activity) [Gao 2019]; 65 °C (purified enzyme, loss of 60% activity) [Gao 2019]
Stability in Aspergillus oryzae: Enzyme is unstable in 8 M urea, overnight at 30°C [Kundu 1975]
Cloning in Aspergillus oryzae: strain U1521 contains multiple copies of alkaline protease gene [Samarntarn 1999]; high-level expression of plasmids pPIC9K-n/Alp and pPIC9K-alpha/Alp in Pichia pastoris GS115 with native signal peptide or alpha-factor secretion signal peptide [Guo 2008]; sequence comparisons between Aspergillus species and different proteases, clustering of alkaline proteases, phylogenetic tree, overview [Morya 2012]; recombinant expression of a truncated neutral protease I in Pichia pastoris with a high enzyme yield [Ke 2012]
Purification in Aspergillus oryzae: EI212 [Kundu 1975]; NRRL 2160 [Klapper 1973]; partially purified by ion exchange chromatography and gel filtration, 30fold [Sharma 2006]; by ammonium sulfate precipitation, ion exchange chromatography and gel filtration [Guo 2008]; native enzyme 1.32fold by ammonium sulfate fractionation, and anion exchange chromatography [Salihi 2017]; native salt-tolerant alkaline protease 28fold from Aspergllus oryzae strain 3.042 by ammonium sulfate fractionation, cation exchange chromatography, and gel filtration [Gao 2019]
Application in Aspergillus oryzae: nutrition (used in food processing, strain U1521 assumes industrial and economic importance) [Samarntarn 1999]; industry (immobilization of the enzyme as an important biotechnological aspect) [Sharma 2006]; food industry (the enzyme is efficient in producing antihypertensive peptide IPP from beta-casein and a potential debittering agent. The high degree of hydrolysis of the enzyme to soybean protein (8.8%) and peanut protein (11.1%) compared to papain and alcalase makes it a good candidate in the processing of oil industry byproducts) [Ke 2012]; food industry (the salt tolerance of proteases secreted by Aspergillus oryzae 3.042 closely relates to the utilization of raw materials and the quality of soy sauce) [Gao 2019]
Names used in Aspergillus oryzae: AOP [Shih 1997]; Aspergillus oryzae protease [Shih 1997, Morais 2013]; Alkaline protease [Sharma 2006, Guo 2008, Salihi 2017, Gao 2019]; ALP [Guo 2008]; neutral protease I [Ke 2012]; NpI [Ke 2012]

Protein in Aspergillus sojae: studied in [Turkova 1972a, Morihara 1974, Nakagawa 1970, Hayashi 1972]; NTU-163 [Lai 1972]; A0A386IRJ1 [Ke 2018]
Substrates and products in Aspergillus sojae: Acetyl-Ala methyl ester + H2O -> Acetyl-Ala + methanol [Morihara 1974]; Acetyl-Ala-Ala methyl ester + H2O -> Acetyl-Ala-Ala + methanol [Morihara 1974]; Acetyl-Ala-Ala-Ala methyl ester + H2O -> Acetyl-Ala-Ala-Ala + methanol [Morihara 1974]; Acetyl-Ala-Ala-Ala-Ala methyl ester + H2O -> Acetyl-Ala-Ala-Ala-Ala + methanol [Morihara 1974]; Acetyl-Ala-Ala-Phe methyl ester + H2O -> Acetyl-Ala-Ala-Phe + methanol [Morihara 1974]; Acetyl-Ala-Phe methyl ester + H2O -> Acetyl-Ala-Phe + methanol [Morihara 1974]; Acetyl-Phe methyl ester + H2O -> Acetyl-Phe + methanol [Morihara 1974]; Benzyloxycarbonyl-Ala-Ala-Lys methyl ester + H2O -> Benzyloxycarbonyl-Ala-Ala-Lys + methanol [Morihara 1974]; Benzyloxycarbonyl-Ala-Lys methyl ester + H2O -> Benzyloxycarbonyl-Ala-Lys + methanol [Morihara 1974]; Benzyloxycarbonyl-Gly-Lys methyl ester + H2O -> Benzyloxycarbonyl-Gly-Lys + methanol [Morihara 1974]; Benzyloxycarbonyl-Leu-Lys methyl ester + H2O -> Benzyloxycarbonyl-Leu-Lys + methanol [Morihara 1974]; Benzyloxycarbonyl-Lys methyl ester + H2O -> Benzyloxycarbonyl-Lys + methanol [Morihara 1974]; Benzyloxycarbonyl-Phe-Lys methyl ester + H2O -> Benzyloxycarbonyl-Phe-Lys + methanol [Morihara 1974]; the esterase activity is markedly promoted by elongating the peptide chain from P1 to P2 or P3 with alanine, irrespectively of the kind of the amino acid residue at the P1-position [Morihara 1974]; leucine or phenylalanine is most efficient at the P2-position [Morihara 1974]; Hemoglobin + H2O -> Hydrolyzed hemoglobin [Nakagawa 1970]; casein + H2O -> hydrolyzed casein [Hayashi 1972]; Egg albumin + H2O -> Hydrolyzed egg albumin [Hayashi 1972]; Fibrinogen + H2O -> Hydrolyzed fibrinogen [Hayashi 1972]; specificity overview [Hayashi 1972, Lai 1972]; in the hydrolysis of natural proteins, the enzyme liberates relatively large peptides and traces (endo-type) [Hayashi 1972]; relatively high specificity for lysine, tyrosine, histidine, arginine and phenylalanine residues [Hayashi 1972]; Protamine + H2O -> Hydrolyzed protamine [Hayashi 1972]; Serum albumin + H2O -> Hydrolyzed serum albumin [Hayashi 1972]; Soybean 11S globulin + H2O -> Hydrolyzed soybean 11S globulin [Hayashi 1972]; Soybean protein + H2O -> Hydrolyzed soybean protein [Hayashi 1972]; Hemoglobin + H2O -> Hydrolyzed hemoglobin (alpha-chain) [Lai 1972]; Ala-Ala-Pro-Arg-4-nitroanilide + H2O -> Ala-Ala-Pro-Arg + 4-nitroaniline (very low activity of 3.3% compared to Ala-Ala-Pro-Phe-4-nitroanilide) [Ke 2018]
Substrates and products in Aspergillus sojae: Ala-Ala-Pro-Asn-4-nitroanilide + H2O -> Ala-Ala-Pro-Asn + 4-nitroaniline (very low activity of 1.1% compared to Ala-Ala-Pro-Phe-4-nitroanilide) [Ke 2018]; Ala-Ala-Pro-Phe-4-nitroanilide + H2O -> Ala-Ala-Pro-Phe + 4-nitroaniline [Ke 2018]; Bovine serum albumin + H2O -> ? [Ke 2018]; the recombinan enzyme shows a broad substrate specificity for natural proteins (e.g. soy proteins) and synthetic peptide substrates, and prefers substrates at P1 position with large hydrophobic side-chain groups. Ala-Ala-Pro-Glu-4-nitroanilide and glutin are a poor substrate [Ke 2018]
Inhibitors (-) in Aspergillus sojae: Benzyloxycarbonyl-Ala-Gly-PheCH2Cl [Morihara 1974]; EDTA (15% inhibition at 10 mM) [Ke 2018]; Fe2+ (47% inhibition at 5 mM) [Ke 2018]; leupeptin (48% inhibition at 10 mM) [Ke 2018]; no inhibition by 5 mM Mg2+ [Ke 2018]; pepstatin (4.8% inhibition at 1 mM) [Ke 2018]; PMSF (92% inhibition at 1 mM) [Ke 2018]; SDS (60% inhibition at 0.5 mM) [Ke 2018]; Zn2+ (64% inhibition at 5 mM) [Ke 2018]
KM in Aspergillus sojae: 6.7 mM for acetyl-(Ala)3 methyl ester (acetyl-(Ala)2-Phe methyl ester, Aspergillus sojae) [Morihara 1974]; 7 mM for acetyl-(Ala)4 methyl ester (Aspergillus sojae) [Morihara 1974]; 13.5 mM for Acetyl-Ala-Phe methyl ester (Aspergillus sojae) [Morihara 1974]; 23 mM for Acetyl-Phe methyl ester (Aspergillus sojae) [Morihara 1974]; 32.1 mM for acetyl-(Ala)3 methyl ester (Aspergillus sojae) [Morihara 1974]; 44.5 mM for acetyl-(Ala)2 methyl ester (Aspergillus sojae) [Morihara 1974]; 96.8 mM for Acetyl-Ala methyl ester (Aspergillus sojae) [Morihara 1974]
kcat in Aspergillus sojae: 28.9 s-1 for Acetyl-Ala methyl ester (Aspergillus sojae) [Morihara 1974]; 1150 s-1 for acetyl-(Ala)2 methyl ester (Aspergillus sojae) [Morihara 1974]; 2090 s-1 for acetyl-(Ala)4 methyl ester (Aspergillus sojae) [Morihara 1974]; 3720 s-1 for acetyl-(Ala)3 methyl ester (Aspergillus sojae) [Morihara 1974]
Function in Aspergillus sojae: compared to papain (8.7%) and alcalase (12.2%), the degree of hydrolysis of rAp to soy protein isolate is 16.5% [Ke 2018]
Localisation in Aspergillus sojae: extracellular [Turkova 1972a, Nakagawa 1970, Lai 1972]; extracellular (the enzyme contains a signal peptide) [Ke 2018]
Source tissue in Aspergillus sojae: cultivation at inoculum concentration OD600 value 20.0 in 40 ml working volume (in 500 ml flasks), methanol addition (1.0% volume ratio), 0.02% biotin solution, and YNB primary concentration (13.0 g/l) results in a protease activity of 400.4 U/ml after induction for three days [Ke 2018]
Post-translational modification in Aspergillus sojae: Aspergillus sojae enzyme contains no sugar, Aspergillus flavus alkaline proteinase contains 1 mol ribose per mol of protein [Nakagawa 1970]
Subunits in Aspergillus sojae: x * 41318, recombinant His6-tagged enzyme without signal peptide, sequence calculation, x * 35200, recombinant His6-tagged enzyme without signal peptide, SDS-PAGE [Ke 2018]
Molecular weight in Aspergillus sojae: 25500 Da (Aspergillus sojae) [Nakagawa 1970]
pH optimum in Aspergillus sojae: pI: 5.1 (Aspergillus sojae) [Nakagawa 1970]; 9-10 (Aspergillus sojae) [Nakagawa 1970]; 11 [Lai 1972]; 10 [Ke 2018]
pH range in Aspergillus sojae: 7-10 [Turkova 1972a]
Temperature optimum in Aspergillus sojae: 55 °C [Lai 1972]; 45 °C [Ke 2018]
pH stability in Aspergillus sojae: 7-10 (purified recombinant enzyme, stable at) [Ke 2018]
Thermal stability in Aspergillus sojae: 40 °C (purified recombinant enzyme, 60 min, over 50% activity remaining) [Ke 2018]
Cloning in Aspergillus sojae: recombinant expression of His6-tagged enzyme without signal peptide in Pichia pastoris strain KM71 [Ke 2018]
Purification in Aspergillus sojae: recombinant His6-tagged enzyme from Pichia pastoris strain KM71 by nickel affinity chromatography, ultrafiltration, and gel filtration [Ke 2018]

Protein in Aspergillus flavus: studied in [Nakagawa 1970, Turkova 1972b, Yadav 2011, Syed 2012]; var. columnaris [Impoolsup 1981]; alp1 (B8N106), alp1 (P35211) [Morya 2012]; human eye corneal isolates and saprophytes [Selvam 2015]
Substrates and products in Aspergillus flavus: Hemoglobin + H2O -> Hydrolyzed hemoglobin [Nakagawa 1970]; casein + H2O -> hydrolyzed casein [Impoolsup 1981]; L-Leu 4-nitroanilide hydrochloride + H2O -> ? [Impoolsup 1981]; casein + H2O -> ? (artificial substrate) [Yadav 2011]; azocasein + H2O -> ? [Selvam 2015]
Metals and ions in Aspergillus flavus: Fe2+ (activates 1.74fold at 5 mM) [Yadav 2011]; K+ (activates about 10% at 5 mM) [Yadav 2011]; no effect on enzyme activity by 5 mM Pb2+. Effect of metal salts on enzyme production, overview [Yadav 2011]; Na+ (activates about 10% at 5 mM) [Yadav 2011]
Inhibitors (-) in Aspergillus flavus: DFP [Nakagawa 1970]; cysteine; EDTA; KCN; not: sulfhydryl reagents; PCMB [Nakagawa 1970]; N-bromosuccinimide [Nakagawa 1970]; NaCl (18%) [Impoolsup 1981]; PMSF [Impoolsup 1981]; Co2+ (about 10% inhibition at 5 mM) [Yadav 2011]; Cu2+ (over 90% inhibition at 5 mM) [Yadav 2011]; Hg2+ (complete inhibition at 5 mM) [Yadav 2011]; Mn2+ (about 30% inhibition at 5 mM) [Yadav 2011]; poor inhibition by Ca2+ at 5 mM [Yadav 2011]; Ni2+ (about 20% inhibition at 5 mM) [Yadav 2011]; Zn2+ (about 20% inhibition at 5 mM) [Yadav 2011]
Function in Aspergillus flavus: the enzyme retains 80% of its original activity in the presence of non ionic and ionic surfactants after 1 h of incubation at 30°C, overview [Yadav 2011]; structure-function analysis, three-dimensional structure and comparative and homology modeling, overview [Syed 2012]; physiological function (the enzyme is a virulence factor for the organism infecting the human eye cornea and causing keratitis) [Selvam 2015]
Localisation in Aspergillus flavus: extracellular [Nakagawa 1970, Impoolsup 1981, Yadav 2011]; extracellular (the enzyme is secreted and forms aprt of the exoproteasome) [Selvam 2015]
Source tissue in Aspergillus flavus: the organism is grown under solid state fermentation. Maximum protease yield is obtained when the strain is grown under wheat bran and corn cob mixture, ratio 1:1, incubated for 48 h at pH 9.0 and temperature 37°C with 50% of initial moisture content, evaluation overview [Yadav 2011]; secreted enzyme of spores from solid-state fermentation conditions on wheat bran. All corneal isolates showed higher exoprotease activity compared to the saprophyte strain ATCC26 [Selvam 2015]
Post-translational modification in Aspergillus flavus: Aspergillus sojae enzyme contains no sugar, Aspergillus flavus alkaline proteinase contains 1 mol ribose per mol of protein [Nakagawa 1970]
Subunits in Aspergillus flavus: primary and secondary enzyme structure analysis, the enzyme has 42% alpha-helix content, three-dimensional structure modeling, overview [Syed 2012]
Molecular weight in Aspergillus flavus: 18000 Da (Aspergillus flavus) [Nakagawa 1970]; 22000-24000 Da (Aspergillus flavus, gel filtration) [Turkova 1972b]; 23620-27180 Da (Aspergillus flavus, ultracentrifugal measurements) [Turkova 1972b]
pH optimum in Aspergillus flavus: 8.5-9 [Impoolsup 1981]; 8-12 [Yadav 2011]; 7.5 (assay at) [Selvam 2015]
pH range in Aspergillus flavus: 6-11 (small changes of activity between pH 6 and 11) [Impoolsup 1981]
Temperature optimum in Aspergillus flavus: 50-55 °C (casein) [Impoolsup 1981]; 40 °C [Yadav 2011]; 37 °C (assay at) [Selvam 2015]
Temperature range in Aspergillus flavus: 30-55 °C (100% activity at 40°C while 92% residual activity at 45°C, 74% at 50°C, and 41% 55°C, inactive above 55°C, temperature profile, overview) [Yadav 2011]
pH stability in Aspergillus flavus: 7-12 (partially purified enzyme, stable at) [Yadav 2011]
Thermal stability in Aspergillus flavus: thermal stability profile, overview [Yadav 2011]; 30-40 °C (partially purified enzyme, stable at, retention of 96% activity after 1 h of incubation at 40°C) [Yadav 2011]; 45 °C (84% residual activity after 1 h of incubation at 45°C) [Yadav 2011]; 55 °C (53% residual activity after 1 h of incubation at 55°C) [Yadav 2011]
Oxidation stability in Aspergillus flavus: oxidant stable serine protease. The enzyme retains 100% of its original activity with 10% H2O2 after 1 h of incubation at 30°C [Yadav 2011]
Organic solvents in Aspergillus flavus: Acetone (97.1% remaining activity after 1 h at 30°C in 25% organic solvent) [Yadav 2011]; benzene (89.2% remaining activity after 1 h at 30°C in 25% organic solvent) [Yadav 2011]; Butanol (96.2% remaining activity after 1 h at 30°C in 25% organic solvent) [Yadav 2011]; chloroform (105.3% activity after 1 h at 30°C in 25% organic solvent) [Yadav 2011]; diethyl ether (89.2% remaining activity after 1 h at 30°C in 25% organic solvent) [Yadav 2011]; Ethanol (83.2% remaining activity after 1 h at 30°C in 25% organic solvent) [Yadav 2011]; hexane (94.3% remaining activity after 1 h at 30°C in 25% organic solvent) [Yadav 2011]; Methanol (81.7% remaining activity after 1 h at 30°C in 25% organic solvent) [Yadav 2011]; extremely organic solvent stable serine protease. The enzyme retains 80% of its original activity in the presence of non ionic and ionic surfactants after 1 h of incubation at 30°C, overview [Yadav 2011]; toluene (91.7% remaining activity after 1 h at 30°C in 25% organic solvent) [Yadav 2011]; xylene (83.6% remaining activity after 1 h at 30°C in 25% organic solvent) [Yadav 2011]
Cloning in Aspergillus flavus: sequence comparisons between Aspergillus species and different proteases, clustering of alkaline proteases, phylogenetic tree, overview [Morya 2012]
Purification in Aspergillus flavus: var. columnaris, partial [Impoolsup 1981]; native enzyme partially by acetone precipitation [Yadav 2011]
Application in Aspergillus flavus: industry (possible use of the enzyme in detergent industry and peptide synthesis due to its compatibility with several detergents, oxidants and organic solvents) [Yadav 2011]
Names used in Aspergillus flavus: Alkaline protease [Syed 2012, Selvam 2015]; alkaline serine protease [Selvam 2015]; ALP1 [Selvam 2015]

References:
[Turkova 1972a] Turkova, J.; Mikes, O.; Hayashi, K.; Danno, G.; Polgar, L. Alkaline proteinases of the genus Aspergillus (1972), Biochim. Biophys. Acta, 257, 257-263.
[Spadari 1974] Spadari, S.; Subramanian, A.R.; Kalnitsky, G. Highly restricted specificity of the serine proteinase aspergillopeptidase B (1974), Biochim. Biophys. Acta, 359, 267-272.
[Morihara 1974] Morihara, K.; Oka, T.; Tsuzuki, H. Comparative study of various serine alkaline proteinases from microorganisms. Esterase activity against N-acylated peptide ester substrates (1974), Arch. Biochem. Biophys., 165, 72-79.
[Nakagawa 1970] Nakagawa, Y. Alkaline proteinases from Aspergillus (1970), Methods Enzymol., 19, 581-591.
[Hayashi 1972] Hayashi, K.; Terada, M. Some characteristics of hydrolysis of synthetic substrates and proteins by the alkaline proteases from Aspergillus sojae (1972), Agric. Biol. Chem., 36, 1755-1765.
[Impoolsup 1981] Impoolsup, A.; Bhumiratana, A.; Flegel, T.W. Isolation of alkaline and neutral proteases from Aspergillus flavus var. columnaris, a soy sauce koji mold (1981), Appl. Environ. Microbiol., 42, 619-628.
[Nakadai 1973] Nakadai, T.; Nasuno, S.; Iguchi, N. Purification and properties of alkaline proteinase from Aspergillus oryzae (1973), Agric. Biol. Chem., 37, 2685-2694.
[Kundu 1975] Kundu, A.K.; Manna, S. Purification and characterization of extracellular proteinases of Aspergillus oryzae (1975), Appl. Microbiol., 30, 507-513.
[Feinstein 1973] Feinstein, G.; Gertler, A. Isolation of alkaline proteinases from Aspergillus oryzae by one-step affinity chromatography on ovoinhibitor-sepharose column (1973), Biochim. Biophys. Acta, 309, 196-202.
[Klapper 1973] Klapper, B.F.; Jameson, D.M.; Mayer, R.M. The purification and properties of an extracellular protease from Aspergillus oryzae NRRL 2160 (1973), Biochim. Biophys. Acta, 304, 505-512.
[Ku 1972] Ku, H.C.; Wyborny, L.; Kalnitsky, G. Alkaline protease from Aspergillus oryzae: esterase activity (1972), Biochim. Biophys. Acta, 268, 225-232.
[Lai 1972] Lai, T.S.; Chang, Y.K. Isolation, purification, and substrate specificity of the alkaline proteinase of Aspergillus sojae (1972), J. Chin. Biochem. Soc., 1, 61-71.
[Turkova 1972b] Turkova, J.; Mikes, O. Reinvestigation of molecular weight of alkaline proteinase from Aspergillus flavus (1972), Collect. Czech. Chem. Commun., 37, 1408-1411.
[Shih 1997] Shih, I.L.; Chiu, L.C.; Lai, C.T.; Liaw, W.C.; Tai, D.F. Enzymes catalyzed esterification of N-protcted amino acids with secondary alcohol (1997), Biotechnol. Lett., 19, 857-859.
[Samarntarn 1999] Samarntarn, W.; Cheevadhanarak, S.; Tanticharoen, M. Production of alkaline protease by a genetically engineered Aspergillus oryzae U1521 (1999), J. Gen. Appl. Microbiol., 45, 99-103.
[te Biesebeke 2005] te Biesebeke, R.; Record, E.; van Biezen, N.; Heerikhuisen, M.; Franken, A.; Punt, P.J.; van den Hondel, C.A. Branching mutants of Aspergillus oryzae with improved amylase and protease production on solid substrates (2005), Appl. Microbiol. Biotechnol., 69, 44-50.
[Miyazawa 2006] Miyazawa, T.; Imagawa, K.; Yamada, T. Use of Aspergillus oryzae protease for the resolution of alpha-hydroxy acids by enantioselective ester hydrolysis (2006), Biocatal. Biotransform., 24, 291-298.
[te Biesebeke 2006] te Biesebeke, R.; Boussier, A.; van Biezen, N.; Braaksma, M.; van den Hondel, C.A.; de Vos, W.M.; Punt, P.J. Expression of Aspergillus hemoglobin domain activities in Aspergillus oryzae grown on solid substrates improves growth rate and enzyme production (2006), Biotechnol. J., 1, 822-827.
[Sharma 2006] Sharma, J.; Singh, A.; Kumar, R.; Mittal, A. Partial purification of an alkaline protease from a new strain of Aspergillus oryzae AWT 20 and its enhanced stabilization in entrapped Ca-alginate beads (2006), Internet J. Microbiol., 2, 0000.
[Guo 2008] Guo, J.P.; Ma, Y. High-level expression, purification and characterization of recombinant Aspergillus oryzae alkaline protease in Pichia pastoris (2008), Protein Expr. Purif., 58, 301-308.
[Yadav 2011] Yadav, S.; Bisht, D.; Shikh, S.; Darmwal, N. Oxidant and solvent stable alkaline protease from Aspergillus flavus and its characterization (2011), Afr. J. Biotechnol., 10, 8630-8640.
[Morya 2012] Morya, V.; Yadav, S.; Kim, E.; Yadav, D. In silico characterization of alkaline proteases from different species of Aspergillus (2012), Appl. Biochem. Biotechnol., 166, 243-257.
[Syed 2012] Syed, R.; Rani, R.; Sabeena, R.; Masoodi, T.A.; Shafi, G.; Alharbi, K. Functional analysis and structure determination of alkaline protease from Aspergillus flavus (2012), Bioinformation, 8, 175-180.
[Morais 2013] Morais, H.; Silvestre, M.; Silveira, J.; Silva, A.; Silva, V.; Silva, M. Action of a pancreatin and an Aspergillus oryzae protease on whey proteins: correlation among the methods of analysis of the enzymatic hydrolysates (2013), Braz. Arch. Biol. Technol., 56, 985-995.
[Ke 2012] Ke, Y.; Huang, W.Q.; Li, J.Z.; Xie, M.Q.; Luo, X.C. Enzymatic characteristics of a recombinant neutral protease I (rNpI) from Aspergillus oryzae expressed in Pichia pastoris (2012), J. Agric. Food Chem., 60, 12164-12169.
[Selvam 2015] Selvam, R.M.; Nithya, R.; Devi, P.N.; Shree, R.S.; Nila, M.V.; Demonte, N.L.; Thangavel, C.; Maheshwari, J.J.; Lalitha, P.; Prajna, N.V.; Dharmalingam, K. Exoproteome of Aspergillus flavus corneal isolates and saprophytes: Identification of proteoforms of an oversecreted alkaline protease (2015), J. Proteomics, 115, 23-35.
[Salihi 2017] Salihi, A.; Asoodeh, A.; Aliabadian, M. Production and biochemical characterization of an alkaline protease from Aspergillus oryzae CH93 (2017), Int. J. Biol. Macromol., 94, 827-835 .
[Gao 2019] Gao, X.; Yin, Y.; Yan, J.; Zhang, J.; Ma, H.; Zhou, C. Separation, biochemical characterization and salt-tolerant mechanisms of alkaline protease from Aspergillus oryzae (2019), J. Sci. Food. Agric., 99, 3359-3366 .
[Ke 2018] Ke, Y.; Yuan, X.; Li, J.; Zhou, W.; Huang, X.; Wang, T. High-level expression, purification, and enzymatic characterization of a recombinant Aspergillus sojae alkaline protease in Pichia pastoris (2018), Protein Expr. Purif., 148, 24-29 .